# quinate/shikimate dehydrogenase (quinone)
EC 1.1.5.8
Class: Oxidoreductases > Acting on the CH-OH group of donors > With a quinone or similar compound as acceptor
Systematic name: quinate:quinol 3-oxidoreductase
Also called: NAD(P)+-independent quinate dehydrogenase; quinate:pyrroloquinoline-quinone 5-oxidoreductase; quinate dehydrogenase (quinone)

[Reaction]
  quinate + quinone = 3-dehydroquinate + quinol

[Reactions in KEGG]
  Shikimate + PQQ <=> 3-Dehydroshikimate + PQQH2 (R02415)
  Quinate + PQQ <=> PQQH2 + 3-Dehydroquinate (R01873)
  Quinate + Quinone <=> 3-Dehydroquinate + Hydroquinone (R09322)

[Substrates]
  quinate; quinone

[Products]
  3-dehydroquinate; quinol

[Pathways]
  Phenylalanine, tyrosine and tryptophan biosynthesis (map00400)
  Metabolic pathways (map01100)
  Biosynthesis of secondary metabolites (map01110)

[Comment]
  The enzyme is membrane-bound. Does not use NAD(P)+ as acceptor. Contains pyrroloquinoline-quinone. cf. EC 1.1.1.24, quinate/shikimate dehydrogenase (NAD+), EC 1.1.1.282, quinate/shikimate dehydrogenase [NAD(P)+], and EC 1.1.1.25, shikimate dehydrogenase (NADP+).

[Orthologs]
  quinate dehydrogenase (quinone) (quiA, K05358)

[History]
  EC 1.1.5.8 created 1992 as EC 1.1.99.25, modified 2004, transferred 2010 to EC 1.1.5.8, modified 2021

[References]
  van Kleef MA and Duine JA. Bacterial NAD(P)-independent quinate dehydrogenase is a quinoprotein. Arch Microbiol 150:32-6 (1988) PMID:3044290
  Adachi O et al. 3-dehydroquinate production by oxidative fermentation and further conversion of 3-dehydroquinate to the intermediates in the shikimate pathway. Biosci Biotechnol Biochem 67:2124-31 (2003) PMID:14586099
  Vangnai AS et al. Quinate oxidation in Gluconobacter oxydans IFO3244: purification and characterization of quinoprotein quinate dehydrogenase. FEMS Microbiol Lett 241:157-62 (2004) PMID:15598527
